Reaction: CDP-1,2-diacyl-sn-glycerol(16:0/20:5(5Z,8Z,11Z,14Z,17Z)) + diphosphate = 1-hexadecanoyl-2-5,8,11,14,17-eicosapentaenoyl-sn-glycerol-3-phosphate + CTP
Not balanced or not checked.
Compounds:
- CDP-1,2-diacyl-sn-glycerol(16:0/20:5(5Z,8Z,11Z,14Z,17Z)) (MNXM1092657; biggM:cdp12dgr160205n3)
- diphosphate (MNXM11; chebi:33019), HO7P2, charge -3, SMILES [H]OP(=O)([O-])OP(=O)([O-])[O-]
- 1-hexadecanoyl-2-5,8,11,14,17-eicosapentaenoyl-sn-glycerol-3-phosphate (MNXM1093531; biggM:pa160205n3)
- CTP (MNXM1103718; chebi:37563), C9H12N3O14P3, charge -4, SMILES NC1=NC(=O)N([C@@H]2O[C@H](COP(=O)([O-])OP(=O)([O-])OP(=O)([O-])[O-])[C@@H](O)[C@H]2O)C=C1

The same reaction in each source database:
- BiGG: Diphosphate + CDP-1,2-diacyl-sn-glycerol(16:0/20:5(5Z,8Z,11Z,14Z,17Z)) = CTP C9H12N3O14P3 + H+ + 1-hexadecanoyl-2-5,8,11,14,17-eicosapentaenoyl-sn-glycerol-3-phosphate

Names: CDP-diacylglycerol synthase(16:0/20:5(5Z,8Z,11Z,14Z,17Z))

Source identifiers: BiGG CDPDAGS_PALM_EPA_c
MetaNetX MNXR155111
